# microRNA 34
KEGG ortholog K16982
Symbol: MIR34

## Pathways
* MicroRNAs in cancer (map05206)

## Functional classification
* KEGG Orthology (KO) > Brite Hierarchies > Protein families: signaling and cellular processes > Exosome
* KEGG Orthology (KO) > Brite Hierarchies > RNA family > Non-coding RNAs
* Exosome > Exosomal RNA > Exosomal RNA of melanoma cells
* Non-coding RNAs > Other eukaryotic RNA > Micro RNA

## Genes in model organisms
* Homo sapiens (human): MIR34A, MIR34B, MIR34C
* Mus musculus (house mouse): Mir34a, Mir34b, Mir34c
* Drosophila melanogaster (fruit fly): mir-34
* Rattus norvegicus (rat): Mir34c, Mir34a, Mir34b
* Danio rerio (zebrafish): mir34b, mir34a

## References
* Hermeking H. The miR-34 family in cancer and apoptosis. Cell Death Differ 17:193-9 (2010) PMID:19461653
* Kumamoto K et al. Nutlin-3a activates p53 to both down-regulate inhibitor of growth 2 and up-regulate mir-34a, mir-34b, and mir-34c expression, and induce senescence. Cancer Res 68:3193-203 (2008) PMID:18451145
